Reaction: diphosphate (MNXM11) + 4-hydroxy-3-(all-trans-decaprenyl)benzoate (MNXM733937) = All-trans-Octaprenyl diphosphate (5 repeating units) (MNXM15817) + 4-hydroxybenzoate (MNXM164)
Not balanced or not checked.
Compounds:
- diphosphate (MNXM11; chebi:33019), HO7P2, charge -3, SMILES [H]OP(=O)([O-])OP(=O)([O-])[O-]
- 4-hydroxy-3-(all-trans-decaprenyl)benzoate (MNXM733937; chebi:84503), C57H85O3, charge -1, SMILES CC(C)=CCC/C(C)=C/CC/C(C)=C/CC/C(C)=C/CC/C(C)=C/CC/C(C)=C/CC/C(C)=C/CC/C(C)=C/CC/C(C)=C/CC/C(C)=C/CC1=CC(C(=O)[O-])=CC=C1O
- All-trans-Octaprenyl diphosphate (5 repeating units) (MNXM15817; biggM:octdp_5)
- 4-hydroxybenzoate (MNXM164; chebi:17879), C7H5O3, charge -1, SMILES O=C([O-])C1=CC=C(O)C=C1

The same reaction in each source database:
- BiGG: Diphosphate + 3 Hexaprenyl 4 hydroxybenzoate C37H53O3 = 4-Hydroxybenzoate + All-trans-Octaprenyl diphosphate (5 repeating units)
- BiGG: 3 Hexaprenyl 4 hydroxybenzoate C37H53O3 + Diphosphate = 4-Hydroxybenzoate + All-trans-Octaprenyl diphosphate (5 repeating units)

Names: HBZOPT6m

Source identifiers: BiGG HBZOPT6, BiGG HBZOPT6m_1
MetaNetX MNXR100568
